Bcl2l11 (Bcl2-like 11)
Rattus norvegicus, PhosphoSitePlus regulatory sites

Protein type: Apoptosis
UniProt: O88498

Modified sites with a known effect (5):
- K3 ubiquitylation: _____MAkQPSDVNS | function: protein degradation | note: BIM was still degraded in the absence of these lysines defining a novel ubiquitin-independent pathway. | PMID 21378313
- S65 phosphorylation: GPLAPPAsPGPFATR | function: activity, induced; protein degradation; molecular association, regulation | process: apoptosis, induced | protein binding: PIN1 (induced) | PMID 14681225; 15470142; 15728578; 16504941; 16818494
- K108 ubiquitylation: PAPMSCDkSTQTPSP | function: protein degradation | note: BIM was still degraded in the absence of these lysines defining a novel ubiquitin-independent pathway. | PMID 21378313
- S109 phosphorylation: APMSCDKsTQTPSPP | process: apoptosis, induced | PMID 12388545
- T110 phosphorylation: PMSCDKStQTPSPPC | process: apoptosis, induced | PMID 12388545
